Organism: Mus musculus

Ligands in cell-cell communication lists:
1. D-Glucose: listed by MEBOCOST; metabolite transporter

Receptor: Slc2a9
Protein name: Solute carrier family 2, facilitated glucose transporter member 9